Relations of Homo sapiens UBXN2A in Comparative Toxicogenomics Database, through Pathway Commons
This database curates links between chemicals and genes. Its gene-to-gene pairs are inferred by rule, often only because both genes are linked to the same chemical, so the cited papers may not show a direct effect.

UBXN2A has its state changed by AQP7 [PMID 11972053, 32406909]; AQP9 [PMID 11972053, 19341753, 32406909]; AS3MT [PMID 28537708, 32406909]; CTSL [PMID 23968587, 32406909]; GSTO1 [PMID 16930657, 32406909]; PNP [PMID 12928150, 19248796, 32406909]; SLCO1B1 [PMID 16479312, 32406909].
UBXN2A is affected by aflatoxin B1 [PMID 30157460]; all-trans-retinoic acid [PMID 33167477]; arsenite(3-) [PMID 32406909]; benzo[a]pyrene [PMID 22316170, 27901495]; benzo[e]pyrene [PMID 30157460]; copper(II) sulfate [PMID 19549813]; cyclosporin A [PMID 25562108]; formaldehyde [PMID 23649840]; lead diacetate [PMID 22839698]; methapyrilene [PMID 30157460]; pinosylvin [PMID 23333577]; zinc protoporphyrin [PMID 22839698].
UBXN2A is in a complex with G3BP1.